Organism: Homo sapiens

Regulation collected from pathway and interaction resources:
Transcription factors without a cited paper, each regulates transcription of [this gene product]: JUN [HOCOMOCO, RegNetwork, TRED, DoRothEA confidence C]
Binding partners, no direction known: POLA2 [HPRD, SPIKE; PMID 16169070]

Intercellular roles and location: intracellular, transmembrane

Target: DHX34
Identifier: Q14147
Protein name: Probable ATP-dependent RNA helicase DHX34